STP4 regulon
Saccharomyces cerevisiae S288c, YEASTRACT+

Systematic name: YDL048C
Product: Stp4p
Targets: 177 genes: 11 with DNA binding evidence, 166 with expression evidence, 0 with both
Sign: positive means that the factor raises the gene's expression

Chip-on-chip (direct evidence; Harbison 2004, PMID 15343339). Strain S288c. Condition: YPD medium; mid-log phase. Genes bound (11):
YER189W, YRF1-2, PEX18, POT1, BNR1, ATG36, GON7, HXT2, YNL337W, FRK1, CLN3

Microarray analysis - WT vs TF Deletion (indirect evidence; Reimand 2010, PMID 20385592). Strain BY4741; S288C; R1158. Condition: Standard YPD conditions Dataset ewxtracted from The Longhorn Array Database (LAD). Transcription factor gene deletion. Genes positively regulated (77):
CKS1, VAC17, YCR018C-A, YCR099C, BRE4, GET3, NAT1, YDL038C, RPN4, YDR034C-A, YDR340W, DXO1, RAD23, SMB1, RSM18, VHR2, YCK3, YER138W-A, TAF6, YGR079W, DRN1, YGR122C-A, RPS20, DYS1, YCK1,
YHR145C, CRP1, LNP1, YIL060W, TIM44, DSN1, BUD19, GZF3, MRX12, POL31, NNF1, BAT2, YKL111C, DEF1, GIS3, HAP1, YLR334C, DAT1, YOX1, CDC5, ARP9, YMR046W-A, YMR119W-A, FDO1, YMR158C-A,
DML1, YNL303W, IPI3, YCK2, NOP2, YOL106W, GAL11, TOS7, HIR2, WHI2, UFE1, FRT1, MSC6, NDD1, SAM4, SWI1, YPR002C-A, TIP41, ROX1, KRE6, YBL107W-A, YAR009C, YDR365W-B, YOR343W-B, YPL257W-B,
YBR012W-B, YMR050C

Microarray analysis - WT vs TF Deletion (indirect evidence; Reimand 2010, PMID 20385592). Strain BY4741; S288C; R1158. Condition: Standard YPD conditions Dataset ewxtracted from The Longhorn Array Database (LAD). Transcription factor gene deletion. Genes negatively regulated (89):
VBA3, GLK1, ATG22, HSP30, YET3, PST1, CWC15, YDR222W, PMP3, ATP5, SPI1, CAF130, TPO2, YGR139W, RIE1, BGL2, DUR3, AIM19, NRE1, YJL017W, ISY1, SFK1, KTR2, YPS1, YPS3,
YLR159W, BNA5, YLR252W, RSO55, YLR297W, ORM2, ATG33, YLR374C, STP3, SKI2, PUN1, YLR415C, YLR416C, YLR428C, NDI1, TSL1, GIS4, MSS1, RCH1, ISF1, YMR103C, YPK2, GAT2, NDE1, YMR181C,
YMR206W, GAD1, BXI1, YGP1, YNL143C, POR1, YNL033W, PET8, CIT1, ARE2, YNR066C, HPF1, PFK27, IZH4, ATG34, COQ10, IZH2, YOR019W, ECM3, MCP1, TPO4, MPD1, FRE3, FRE5, YPL247C,
RBD2, VMA11, SAR1, YPL216W, DAP1, ATG5, MGR2, YDC1, HST2, CIP1, AIM45, UGA2, YRO2, YCL074W
